Mto1 (MGI:MGI:1915541)
Organism: Mus musculus
Type: Gene Ontology causal activity model

Annotated activities:
- Mto1 acts causally upstream of or within tRNA wobble uridine modification [genetic interaction: PMID 14522080]
- Mto1 acts causally upstream of or within mitochondrial tRNA wobble uridine modification [genetic interaction: PMID 14522080]
Other statements:
- Mto1 (located in mitochondrion) [direct assay: PMID 14522080]